Reaction: N-acetyl-beta-D-glucosamine 6-phosphate (MNXM1364174) + N-acetyl-beta-D-glucosamine (MNXM2138) = diacetylchitobiose-6'-phosphate (MNXM726813) + H2O (WATER)
Mass and charge balanced.
Compounds:
- N-acetyl-beta-D-glucosamine 6-phosphate (MNXM1364174; chebi:58826), C8H14NO9P, charge -2, SMILES CC(=O)N[C@@H]1[C@@H](O)[C@H](O)[C@@H](COP(=O)([O-])[O-])O[C@H]1O
- N-acetyl-beta-D-glucosamine (MNXM2138; chebi:28009), C8H15NO6, charge 0, SMILES CC(=O)N[C@@H]1[C@@H](O)[C@H](O)[C@@H](CO)O[C@H]1O
- diacetylchitobiose-6'-phosphate (MNXM726813; chebi:64883), C16H27N2O14P, charge -2, SMILES CC(=O)N[C@H]1[C@H](O[C@H]2[C@H](O)[C@@H](NC(C)=O)C(O)O[C@@H]2CO)O[C@H](COP(=O)([O-])[O-])[C@@H](O)[C@@H]1O
- H2O (WATER; mnx:WATER), H2O, charge 0, SMILES [H]O[H]

The same reaction in each source database:
- ModelSEED: H2O + chitobiose-6-phosphate = N-Acetyl-D-glucosamine 6-phosphate + N-Acetyl-beta-D-glucosamine

Names: RXN0-5243.c

Source identifiers: ModelSEED rxn26152
MetaNetX MNXR197208
